superpathway of tetrahydrofolate biosynthesis

Organisms with evidence: Escherichia coli, Glycine max, Lactococcus lactis, Oryza sativa, Pisum sativum, Saccharomyces cerevisiae, Solanum lycopersicum, Arabidopsis thaliana
Source: PlantCyc 17.0

Steps:
[4-aminobenzoate biosynthesis I]
1. chorismate + L-glutamine => 4-amino-4-deoxychorismate + L-glutamate (EC 2.6.1.85; PABASYN-RXN)
   enzyme: aminodeoxychorismate synthase [Arabidopsis thaliana], encoded by ADCS (AT2G28880); evidence: PMID 14745019. Note: The protein sequence of the pABA synthase (PabA and PabB subunits) of E. coli was used to isolate the cDNA encoding the aminodeoxychorismate synthase (ADCS) in Arabidopsis thaliana. The enzyme was recombinant expressed in E. coli demonstrating the formation of 4-amino-4-deoxychorismate. Furthermore, the functional complementation of an E. coli double mutant and a yeast pABA synthase deletant confirmed that the cDNA indeed encoded for a functional enzyme. The recombinant protein overexpressed in E. coli showed no ADC lyase activity indicating that the second step towards pABA must be catalyzed by a different enzyme in plants. The monomeric protein is bipartite containing tandem domains homologous to the PabA and PabB subunits of the E. coli enzyme. No feedback inhibition of the enzyme was observed for neither pABA or folate which is in contrast to a closely related enzyme, anthranilate synthase.
   enzyme: aminodeoxychorismate synthase [Solanum lycopersicum], encoded by ADCS; located in chromoplast; evidence: PMID 14745019, 12221287. Note: Genetic approaches were used to isolate the cDNA encoding the aminodeoxychorismate synthase (ADCS) in Solanum lycopersicum. The enzyme was recombinant expressed in Escherichia coli demonstrating the formation of 4-amino-4-deoxychorismate. Furthermore, the functional complementation of an Escherichia coli double mutant and a yeast pABA synthase deletant confirmed that the cDNA indeed encoded for a functional enzyme. The monomeric protein is bipartite containing tandem domains homologous to the PabA and PabB subunits of the Escherichia coli enzyme. No feedback inhibition of the enzyme was observed for neither pABA or folate which is in contrast to a closely related enzyme, anthranilate synthase. The expression patterns of ADCS during the ripening process of fruits suggest that fruits synthesize their own supply of folate precursors, which is in agreement with the expression pattern of other enzymes from the pterin branch in ripening fruits.
2. 4-amino-4-deoxychorismate => H+ + 4-aminobenzoate + pyruvate (EC 4.1.3.38; ADCLY-RXN)
   enzyme: aminodeoxychorismate lyase [Solanum lycopersicum], gene not recorded; evidence: PMID 15500462, 14745019. Note: Screening tomato ESTs using the Arabidopsis aminodeoxychorismate lyase (ADCL) sequence resulted in the isolation of a cDNA encoding the ADCL in Solanum lycopersicum. The functional complementation of an Escherichia coli mutant lacking ADClyase activity confirmed that the cDNA indeed encoded for a functional enzyme. The complemented enzyme was recombinantly expressed in Escherichia coli bearing the ADC synthase gene demonstrating in this coupled assay the formation of p-aminobenzoate (pABA). The enzyme was overexpressed in Escherichia coli and the partially purified recombinant protein was determined as a dimeric protein with a molecular weight of 63 +/- 8 kDa. The protein was not inhibited by physiological concentrations of folates, pABA, or pABA glucose ester. The expression patterns of tomato ADCL during the ripening process of fruits follow the expression pattern of the ADC synthase in ripening fruits indicating that the formation of pABA may be not regulated at the metabolic but rather at the post-transcriptional level.
   enzyme: aminodeoxychorismate lyase [Arabidopsis thaliana], encoded by ADCL (AT5G57850); located in chloroplast; evidence: PMID 15500462, 14745019, 20851095. Note: The protein sequence of aminodeoxychorismate lyase (ADCL) of E. coli (PabC) was used to locate cognate ESTs and isolate the cDNA encoding the ADCL in Arabidopsis thaliana. The functional complementation of an E. coli mutant lacking ADC lyase activity confirmed that the cDNA indeed encoded for a functional enzyme. The complemented enzyme was recombinant expressed in E. coli bearing the ADC synthase gene demonstrating in this coupled assay the formation of p-aminobenzoate (pABA). The dimeric protein was not inhibited by physiological concentrations of folates, pABA, or pABAglucose ester. The plastidal subcellular localization was confirmed by import assays in isolated pea chloroplasts fusing the Arabidopsis ADCL cDNA to the green fluorescent protein (GFP). The function of this protein and the interaction of its two domains has been further characterized in vitro using recombinant proteins expressed in E.coli.
[6-hydroxymethyl-dihydropterin pyrophosphate biosynthesis I]
3. GTP + H2O => H+ + formate + 7,8-dihydroneopterin 3'-triphosphate (EC 3.5.4.16; GTP-CYCLOHYDRO-I-RXN)
   enzyme: GTP cyclohydrolase I [Arabidopsis thaliana], gene not recorded (protein AT3G07270-CPLX); evidence: PMID 12221287. Note: Four classes of GTP cyclohydrolases are currrently known: GTP cyclohydrolase I converts GTP to 7,8-dihydroneopterin 3'-triphosphate, the first step in the biosynthesis of folate. GTP cyclohydrolase II converts GTP to 2,5-diamino-6-(5-phospho-D-ribosylamino)pyrimidin-4(3H)-one, the first step in the bacterial and eukaryotic pathways for flavin biosynthesis. GTP cyclohydrolase III converts GTP to 2-amino-5-formylamino-6-(5-phospho-D-ribosylamino)pyrimidin-4(3H)-one, the first step in the archaeal pathways for flavin biosynthesis. GTP cyclohydrolase IV converts GTP to 7,8-dihydroneopterin 2',3'-cyclic phosphate, an early intermediate to pterins in archaea. About This Enzyme The GTP cyclohydrolase I (GCHI) from Arabidopsis thaliana was identified by using the protein sequence of the Escherichia coli and mammalian GCHI. The functionality of the enzyme was proven by complementing a yeast fol2 mutant and by demonstrating the enzyme activity in extracts of comlemented yeast. The GCHI cDNA was shown to encode a unique bimodular enzyme. The GCHI is a dimer with subunits of about 50 kDa and consists of two GCHI-like domains in tandem. Both domains are necessary to present the functional protein. The transit sequence in GCHI indicates a cytosolic location of the enzyme.
   enzyme: GTP cyclohydrolase [Solanum lycopersicum], gene not recorded (protein GTP cyclohydrolase I); inhibited by GTP (allosteric); evidence: PMID 12221287. Note: Four classes of GTP cyclohydrolases are currrently known: GTP cyclohydrolase I converts GTP to 7,8-dihydroneopterin 3'-triphosphate, the first step in the biosynthesis of folate. GTP cyclohydrolase II converts GTP to 2,5-diamino-6-(5-phospho-D-ribosylamino)pyrimidin-4(3H)-one, the first step in the bacterial and eukaryotic pathways for flavin biosynthesis. GTP cyclohydrolase III converts GTP to 2-amino-5-formylamino-6-(5-phospho-D-ribosylamino)pyrimidin-4(3H)-one, the first step in the archaeal pathways for flavin biosynthesis. GTP cyclohydrolase IV converts GTP to 7,8-dihydroneopterin 2',3'-cyclic phosphate, an early intermediate to pterins in archaea. About This Enzyme The GTP cyclohydrolase I (GCHI) from Solanum lycopersicum was identified by using the protein sequence of the Escherichia coli and mammalian GCHI. The functionality of the enzyme was proven by complementing a yeast fol2 mutant and by demonstrating the enzyme activity in extracts of comlemented yeast. The GCHI cDNA was shown to encode a unique bimodular enzyme. The GCHI is a dimer with subunits of about 50 kDa and consists of two GCHI-like domains in tandem. Both domains are necessary to present the functional protein. The transit sequence in GCHI indicates a cytosolic location of the enzyme. GCHI in tomato is strongly expressed in unripe fruits and declines sharply with the proceeding fruit ripening.
4. 7,8-dihydroneopterin 3'-triphosphate + H2O => H+ + 7,8-dihydroneopterin 3'-phosphate + pyrophosphate (EC 3.6.1.67; H2NEOPTERINP3PYROPHOSPHOHYDRO-RXN)
   enzyme: dihydroneopterin triphosphate pyrophosphohydrolase [Arabidopsis thaliana], encoded by AT1G68760; evidence: PMID 17804481, 12399474. Note: NUDX1 is a member of the nudix (NUcleotide DIphosphates linked to some moiety X) family of hydrolases. Although it was originally thought to act as an NADH pyrophosphatase based on assays performed in the presence of 5 mM Mn2+, subsequent analyses executed in the presence of Mg2+ indicate that in vivo this enzyme is may be bi-functional and active against 8-oxo-(d)GTP and dihydroneopterin triphosphate [PMID 15878881, 17804481, 15611104]. 8-oxo-(d)GTP can be formed spontaneously in the cell by reactive oxygen species. It can then be mis-incorporated into DNA or RNA and cause errors in DNA replication and transcription. Organisms, from bacteria to humans, therefore have enzymes like NUDX1 that can cleave the diphosphate group from these oxidized nucleotides and prevent them from being added to nascent DNA and RNA strands. NUDX1 also has similarity to a bacterial enzyme involved in folate synthase that acts on DHNTP. NUDX1 can catalyze the formation of DHNP from this compound, but kinetic analyses of the enzyme demonstrate that it prefers 8-oxo-(d)GTP and other nucleoside triphosphates to NUDX1 may form a dimer under native conditions. It has a kcat / Km of 1.0 x 10^4 s^-1 M^-1.
5. 7,8-dihydroneopterin 3'-phosphate + H2O => D-erythro-7,8-dihydroneopterin + phosphate (EC 3.6.1; DIHYDRONEOPTERIN-MONO-P-DEPHOS-RXN)
   no enzyme is linked to this step in the database
6. D-erythro-7,8-dihydroneopterin => glycolaldehyde + 6-(hydroxymethyl)-7,8-dihydropterin (EC 4.1.2.25; H2NEOPTERINALDOL-RXN)
   enzyme: 7,8-dihydroneopterin aldolase [Arabidopsis thaliana], encoded by AT3G11750; evidence: PMID 15165863, 15107504. Note: The dihydroneopterin aldolase (DHNA) gene from Arabidopsis thaliana was located in the genome based on sequence similarity to a bacterial DHNA. The FOLB1 gene was expressed in E. coli. The enzyme was purified to homogeneity and crystallized to characterize its three-dimensional structure. The structural features revealed differences in both the reaction mechanism and overall fold of the enzyme indicating that the DHNA of Arabidopsis represents a new class of aldolases. The enzyme forms a D(4)-symmetric homooctamer and is related to substructures of dihydroneopterin triphosphate epimerase which sheds light on the cleavage and epimerization activities of this enzyme. In vitro experiments reveal that this protein, and the related FOLB2 protein (At5g62980), can both act as aldolases and epimerases using both DHN and DHM as substrates. The biological significance of DHM is less well-known, however, monapterin, the oxadized form of DHM has been detected in various plant tissues (see ).
   enzyme: dihydroneopterin aldolase [Solanum lycopersicum], encoded by AY422466; located in cytosol; evidence: PMID 15165863, 15107504. Note: The dihydroneopterin aldolase (DHNA) was isolated from a tomato cDNA using a full-length potato EST for reverse transcription PCR. The obtained cDNA was recombinant expressed in E. coli and was able to carry out both the aldol and epimerization reaction on dihydroneopterin. The enzyme forms a D(4)-symmetric homooctamer and is related to substructures of dihydroneopterin triphosphate epimerase. Although the physiological role of the epimerization reaction remains to be solved it was proposed that the formation of tetrahydromonapterin derived from the epimerization activity may substitute for the missing plant cofactor tetrahydrobiopterin, necessary for the function of certain hydroxylases and NO synthase.
7. 6-(hydroxymethyl)-7,8-dihydropterin + ATP => H+ + (7,8-dihydropterin-6-yl)methyl pyrophosphate + AMP (EC 2.7.6.3; H2PTERIDINEPYROPHOSPHOKIN-RXN)
   enzyme: hydroxymethyldihydropterin pyrophosphokinase/ dihydropteroate synthase [Arabidopsis thaliana], encoded by HPPK/DHPS2 (AT1G69190); located in cytosol; evidence: PMID 17289662. Note: The cDNA encoding a cytosolic form of the bifunctional hydroxymethyldihydropterin pyrophosphokinase/ dihydropteroate synthase (HPPK/DHPS) has been identified and characterized in Arabidopsis thaliana. The enzyme catalyzes two consecutive steps in the tetrahydrofolate biosynthetic pathway, i.e. the diphosphorylation of dihyropterin (HPPK activity) and the following incorporation of p-aminobenzoate (pABA) to finally form dihydropteroate (DHPS avtivity). The molecular function was confirmed by two lines of evidence, first the functional complementation of a yeast mutant and second by characterizing the recombinant protein expressed in and obtained from E. coli. This enzyme is located at a branchpoint of the tetrahydrofolate biosynthesis, therefore considered to have regulating impact on the pathway. The exclusive expression of the enzyme in the developing inflorescence indicates a function in sustaining the high rate of DNA synthesis during this process to boost folate supplies. In addition, a function related to oxidative stress has been proposed due to the decreased germination rate in the corresponding knock-out mutant seed during development. However, the in vivo function of the enzyme remains elusive as its mitochondrial counterpart (mitHPPK/DHPS - At4g3000) is considered to be sufficient to contribute to the folate biosynthesis. Therefore, the cytHPPK/DHPS is considered a unique feature in Arabidopsis probably created by a relatively recent gene duplication.
   enzyme: dihydropterin pyrophosphokinase/dihydropteroate  synthase [Pisum sativum], encoded by G-6819; activated by Mg2+; inhibited by 7,8-dihydropteroate (competitive), EDTA
[tetrahydrofolate biosynthesis I]
8. (7,8-dihydropterin-6-yl)methyl pyrophosphate + 4-aminobenzoate => 7,8-dihydropteroate + pyrophosphate (EC 2.5.1.15; H2PTEROATESYNTH-RXN)
   enzyme: hydroxymethyldihydropterin pyrophosphokinase/ dihydropteroate synthase [Arabidopsis thaliana], encoded by HPPK/DHPS2 (AT1G69190); located in cytosol; evidence: PMID 17289662. Note: The cDNA encoding a cytosolic form of the bifunctional hydroxymethyldihydropterin pyrophosphokinase/ dihydropteroate synthase (HPPK/DHPS) has been identified and characterized in Arabidopsis thaliana. The enzyme catalyzes two consecutive steps in the tetrahydrofolate biosynthetic pathway, i.e. the diphosphorylation of dihyropterin (HPPK activity) and the following incorporation of p-aminobenzoate (pABA) to finally form dihydropteroate (DHPS avtivity). The molecular function was confirmed by two lines of evidence, first the functional complementation of a yeast mutant and second by characterizing the recombinant protein expressed in and obtained from E. coli. This enzyme is located at a branchpoint of the tetrahydrofolate biosynthesis, therefore considered to have regulating impact on the pathway. The exclusive expression of the enzyme in the developing inflorescence indicates a function in sustaining the high rate of DNA synthesis during this process to boost folate supplies. In addition, a function related to oxidative stress has been proposed due to the decreased germination rate in the corresponding knock-out mutant seed during development. However, the in vivo function of the enzyme remains elusive as its mitochondrial counterpart (mitHPPK/DHPS - At4g3000) is considered to be sufficient to contribute to the folate biosynthesis. Therefore, the cytHPPK/DHPS is considered a unique feature in Arabidopsis probably created by a relatively recent gene duplication.
   enzyme: dihydropterin pyrophosphokinase/dihydropteroate  synthase [Pisum sativum], encoded by G-6819; activated by Mg2+; inhibited by 7,8-dihydropteroate (competitive), EDTA
9. L-glutamate + 7,8-dihydropteroate + ATP => H+ + 7,8-dihydrofolate monoglutamate + phosphate + ADP (EC 6.3.2.12; DIHYDROFOLATESYNTH-RXN)
   enzyme: dihydrofolate synthetase [Arabidopsis thaliana], encoded by DFA (AT5G41480); located in mitochondrial lumen; evidence: PMID 11752472. Note: The Arabidopsis genome was searched for sequences similar to dihydrofolate synthetase/folylpolyglutamate synthetase (DHFS/FPGS) signatures and four cDNA's were retrieved. The molecular functions of the cDNA's were tested by functional complementing mutant yeasts defect in either DHFS or FPGS activity. Protein extracts from the complemented yeast were used to confirm the specific function of the enzyme in vitro. One of the cDNA's, named AtDFA (At5g41480), encoded for the dihydrofolate synthetase (DHFS) in Arabidopsis thaliana catalyzing the conversion from 7,8-dihydropteroate to 7,8-dihydrofolate but did not exhibit any folypolylglutamate synthase activity. The mitochondrial location of the enzymes marks this compartment as the only one with a complete set of all enzymes involved in folate biosynthesis.
10. a 7,8-dihydrofolate + NADPH + H+ => a tetrahydrofolate + NADP+ (EC 1.5.1.3; DIHYDROFOLATEREDUCT-RXN)
   enzyme: dihydrofolate reductase [Pisum sativum], encoded by G-15526; inhibited by methotrexate; evidence: PMID 8621617. Note: The bifunctional dihydrofolate reductase (DHFR)/thymidylate synthase (TS) was purified to apparent homogeneity from pea mitochondria, which appears to be the major subcellular location for this enzyme. The TS-catalyzed reaction produces dihydrofolate, which is the immediate substrate for the DHFR. The polypeptide consists of two domains, one harboring the DHFR activity and the other one containing the TS activity. The spatial distinction has been proved using DHFR and TS specific inhibitors which did not affect the complementary enzyme activity. The DHFR expressed almost the same activity for both mono- and pentaglutamylated substrates. In contrast, TS affinity improved significantly with the increasing number of glutamate residues attached to the substrate. The cDNA encoding the enzyme has been isolated and sequenced (see UniProt entry Q8L6F0).
   enzyme: dihydrofolate reductase/thymidylate synthase [Pisum sativum], encoded by G-15526; inhibited by methotrexate; evidence: PMID 8621617. Note: The bifunctional dihydrofolate reductase (DHFR)/thymidylate synthase (TS) was purified to apparent homogeneity from pea mitochondria, which appears to be the major subcellular location for this enzyme. The TS-catalyzed reaction produces dihydrofolate, which is the immediate substrate for the DHFR. The polypeptide consists of two domains, one harboring the DHFR activity and the other one containing the TS activity. The spatial distinction has been proved using DHFR and TS specific inhibitors which did not affect the complementary enzyme activity. The DHFR expressed almost the same activity for both mono- and pentaglutamylated substrates. In contrast, TS affinity improved significantly with the increasing number of glutamate residues attached to the substrate. The cDNA encoding the enzyme has been isolated and sequenced (see UniProt entry Q8L6F0).
   enzyme: dihydrofolate reductase [Glycine max], encoded by DHFR-TS; evidence: PMID 7742362. Note: A cDNA clone was isolated from tissues of Glycine max. The cDNA was recombinantly expressed in E.coli, and the encoded protein has 530 amino acids. The protein has two domains, one is 30% identical to the human dihydrofolate reductase, the second domain is 60% identical to the eukaryotic thymidylate synthase. The soybean protein exists as a bifunctional enzyme.
   enzyme: dihydrofoalate reductase/thymidylate synthase [Glycine max], encoded by DHFR-TS; evidence: PMID 7742362. Note: A cDNA clone was isolated from tissues of Glycine max. The cDNA was recombinantly expressed in E.coli, and the encoded protein has 530 amino acids. The protein has two domains, one is 30% identical to the human dihydrofolate reductase, the second domain is 60% identical to the eukaryotic thymidylate synthase. The soybean protein exists as a bifunctional enzyme.

Genes (10): ADCS, ADCL, AT1G68760, AT3G11750, AY422466, HPPK/DHPS2, G-6819, DFA, G-15526, DHFR-TS

Identifier: PWY-6612
Pathway class: Folate Biosynthesis
Sub-pathways: 4-aminobenzoate biosynthesis I; 6-hydroxymethyl-dihydropterin pyrophosphate biosynthesis I; tetrahydrofolate biosynthesis I
Linked pathways: chorismate -> chorismate biosynthesis I; 5,6,7,8-tetrahydrofolate -> folate polyglutamylation
Expected taxonomic range: Viridiplantae; Fungi; Bacteria
References: PMID 11001804, 11960743, 12644692, 3067148, 1916088, 12039964, 11752472, 405403, 11744531

Summary:
General Background Tetrahydrofolate (vitamin B9) and its derivatives, commonly termed folates, are essential cofactors that facilitate the transfer of one-carbon units from donor molecules into important biosynthetic pathways leading to methionine, purine, and pyrimidine biosynthesis. Folates also mediate the interconversion of serine and glycine, play a role in histidine catabolism [PMID 11001804], and in plants are also involved in photorespiration, amino acid metabolism and chloroplastic protein biosynthesis [PMID 11960743] [PMID 12644692]. Folates are abundant in green leaves, and folic acid was initially isolated from a large amount (four tons) of spinach leaves. The name folate is derived from the Latin folium (leaf) [PMID 3067148]. Folates are modified by the addition of glutamate moieties conjugated one to another via a series of γ-glutamyl links to form an oligo-γ-glutamyl tail. The polyglutamylated forms are usually preferred by the enzymes that use folates since the turnover rate of those compounds is markedly increased [PMID 9190084]. In addition, in eukaryotic cells the glutamylated forms of folate facilitate the retention of the vitamin within the cell and its subcellular compartments [PMID 1916088]. The product of this pathway, tetrahydropteroyl mono-L-glutamate (tetrahydropteroylmonoglutamate, H4PteGlu1, THF), is merely the parent structure of this large family of coenzymes. Members of the family differ in the oxidation state of the pteridine ring, the character of the one-carbon substituent at the N5 and N10 positions (see folate transformations I), and the number of conjugated glutamate residues (see folate polyglutamylation). About This Pathway This pathway for the de novo biosynthesis of folates is found in bacteria, fungi, and plants. Folates are tripartite molecules and are made up of a pterin, 4-aminobenzoate and L-glutamate moieties. The first two are synthesized from GTP and chorismate, respectively. The first committed step catalyzed by GTP cyclohydrolase I converts GTP into 7,8-dihydroneopterin 3'-triphosphate. The triphosphate motif is removed by a still unknown process, and the resulting 7,8-dihydroneopterin is converted to 6-(hydroxymethyl)-7,8-dihydropterin by dihydroneopterin aldolase (FolB). The consecutive action of the FolK, FolP, FolC, and FolA enzymes finally produces the final product, tetrahydropteroyl mono-L-glutamate [PMID 12039964]. In plants the pterin moiety is formed from GTP in the cytosol, which couples to pABA (synthesized in plastids) in mitochondria followed by subsequent glutamylation and reduction steps which may take place in cytosol, mitochondria and plastids [PMID 11960743, 11752472]. The recent discovery that folylpolyglutamate synthases are present in cytosol, mitochondria and plastids with each of them encoded by a different gene in Arabidopsis thaliana [PMID 11752472] points to the fact that at least parts of the pathway can be carried out independently in those compartments. In addition to the de novo pathway, many organisms also possess a salvage pathway that is used to re-synthesize tetrahydrofolate from breakdown products of folates in the cell, such as 5 or 10-formyl-tetrahydrofolate. About Folates In Animals While plants and many microorganisms can synthesize folate coenzymes by the de novo synthesis pathway, vertebrates are absolutely dependent on nutritional sources, making folate a vitamin. Food folates exist mainly as N5-methyl-tetrahydrofolate (N5-methyl-H4PteGlun) and N10-formyl-tetrahydrofolate (N10-formyl-H4PteGlun) [PMID 405403]. Polyglutamyl folates are hydrolyzed to folylmonoglutamates by γ-glutamyl hydrolase, and metabolized within the enterocyte into 5-methyl-H4PteGlu1. This monoglutamyl folate coenzyme is the plasma form of the vitamin [PMID 13906633, 2736319], and is transported to peripheral tissues where it is demethylated by the vitamin B12-dependent folylpolyglutamate γ-glutamyl hydrolase to monoglutamyl tetrahydrofolate (H4PteGlu1). Insufficient supply of the vitamin in vertebrates leads to anemia in adults, and has been shown to cause neural tube malformation in human embryos [PMID 11744531]. In addition, folate defficiency has been linked to a number of other birth defects, several types of cancer, dementia, affective disorders, Down's syndrom, and serious conditions affecting pregnancy outcome (for a review, see [PMID 11001804]).
